MetaCyc pathway: propene degradation

7 reactions in ModelSEED biochemistry, ordered through shared intermediates.

1. rxn03959 | 2-(2-(R)-Hydroxypropylthio)ethanesulfonate dehydrogenase | NAD + 2-(R)-Hydroxypropyl-CoM <=> NADH + H+ + 2-Oxopropyl-CoM | EC 1.1.1.268; dG'0 6.4 +/- 0.3 kcal/mol (eQuilibrator)
2. rxn03960 | 2-(2-(S)-Hydroxypropylthio)ethanesulfonate dehydrogenase | NAD + 2-(S)-Hydroxypropyl-CoM <=> NADH + H+ + 2-Oxopropyl-CoM | EC 1.1.1.269; dG'0 6.4 +/- 0.3 kcal/mol (eQuilibrator)
3. rxn03979 | 2-mercaptoethanesulfonate,acetoacetate:NADP+ oxidoreductase (decarboxylating) | NADP + Acetoacetate + CoM <=> NADPH + CO2 + 2-Oxopropyl-CoM | EC 1.8.1.5
4. rxn03994 | alkene,NADH:oxygen oxidoreductase | NADH + O2 + H+ + Propene => H2O + NAD + (R)-1,2-Epoxypropane | EC 1.14.13.69
5. rxn04014 | (R)-2-hydroxypropyl-CoM:2-mercaptoethanesulfonate lyase (epoxyalkane-ring-forming) | 2-(R)-Hydroxypropyl-CoM <=> CoM + (R)-1,2-Epoxypropane | EC 4.4.1.23
6. rxn04015 | (S)-2-hydroxypropyl-CoM:2-mercaptoethanesulfonate lyase (epoxyalkane-ring-forming) | 2-(S)-Hydroxypropyl-CoM <=> CoM + (S)-1,2-Epoxypropane | EC 4.4.1.23
7. rxn03995 | alkene,NADH:oxygen oxidoreductase | NADH + O2 + H+ + Propene => H2O + NAD + (S)-1,2-Epoxypropane | EC 1.14.13.69

Classes: Alkene Degradation; Carbohydrate Degradation; Degradation/Utilization/Assimilation